FAM124A
Organism: Homo sapiens
Identifier: Q86V42
Protein name: Protein FAM124A

Regulation collected from pathway and interaction resources:
- E2F4 (Transcription factor E2F4) regulates transcription of FAM124A [HTRIdb; PMID 17531812]

Intercellular roles and location: intracellular